# beta-seco-Amyrin
KEGG compound C20193
Also called: 8,14-Secooleana-7,13-diene-3beta-ol

[Properties]
Formula: C30H50O
Exact mass: 426.3862
Mol weight: 426.72

[Reactions]
(S)-2,3-Epoxysqualene <=> beta-seco-Amyrin (R09914, EC 5.4.99.54)

[Pathways]
Sesquiterpenoid and triterpenoid biosynthesis (map00909)

[Cross-references]
PubChem: 163311936
